Pathway figure: Mechanisms and molecules involved in cholesterol metabolism and homeostasis and the regulatory effects of Non-encoding RNAs are depicted in a foam cell
Paper: Foam Cells as Therapeutic Targets in Atherosclerosis with a Focus on the Regulatory Roles of Non-Coding RNAs. Amin Javadifar, et al. Int J Mol Sci. 2021 Mar;22(5):2529. PMC7961492, F1
Automatic matches of the figure's words to Homo sapiens gene names (unchecked): LPL, MIR134, APOC2, MIR33A, CDKN2B, ACAT2

Caption: The mechanisms and molecules involved in cholesterol metabolism and homeostasis and the regulatory effects of Non-encoding RNAs are depicted in a foam cell. Cholesterol metabolism involves cholesterol influx, cholesterol esterification and cholesterol efflux, which ultimately leads to cholesterol homeostasis in the macrophage. Scavenger receptors SRA-1, CD36 and LOX1 are involved in oxLDL uptake. The gene expression of these receptors is downregulated in part A (see above); that is, non-encoding RNAs that have anti-atherosclerotic properties and are upregulated by part B ncRNAs, which are atherogenic and lead to lipid accumulation in macrophages. Cholesterol efflux is a pathway that transports excess free cholesterol from the cell, mainly via ABCA1, ABCG1, as well as SR-B1 transporters, leading to the formation of HDL and apoa1. The ncRNAs that reduce the formation of foam cells by increasing cholesterol efflux are specified in part C, as well as ncRNAs that lead to induction of the formation of foam cells by reducing cholesterol efflux, which are specified in part D. In cholesterol esterification, ACAT-1 and neutral cholesterol ester hydrolase (NCEH) play a key role in catalyzing the esterification of cholesterol and removing free cholesterol from foam cells, respectively. ACAT1 re-esterifies excess FC to promote the biosynthesis of CE that is stored in lipid droplets. In part E, microRNAs have been listed that reduce cholesterol esterification and increase the accumulation of free cholesterol, which ultimately promotes foam cell formation. Reducing foam cell apoptosis can stabilize atherosclerotic plaque and prevent the progression and worsening of atherosclerosis. ncRNAs that reduce foam cell apoptosis are shown in part F. = decrease, = increase.
